Complex: Anthranilate synthase complex
Organism: Saccharomyces cerevisiae S288C
Complex Portal accession: CPX-1850
Also called: InGPSase/ASase complex;
Assembly: Heterodimer

Catalyses the conversion of chorismic acid to anthranilic acid in the first step in the tryptophan branch of aromatic amino acid biosynthesis. Tryptophan-specific regulation of enzyme activity level occurs through feedback regulation by the end product of the pathway, regulated by a tryptophan regulatory element (62LLESAKTNNELDRYS76) within Trp2. Component I (Trp2) and Component II (Trp3) are required for glutamine-dependent ASase activity while component I can use ammonia as cosubstrate without need of complex formation. . The C-terminal half of Trp3 also has indole-3-glycerol phosphate synthase activity.

Properties: Mol. Wt. = 130kDa

Gene Ontology: anthranilate synthase complex (GO:0005950); anthranilate synthase activity (GO:0004049); tryptophan biosynthetic process (GO:0000162); glutamine metabolic process (GO:0006541)

Components:
1. TRP2 (Anthranilate synthase component 1, UniProt P00899), 1 copy
2. TRP3 (Multifunctional tryptophan biosynthesis protein, UniProt P00937), 1 copy

EC: 4.1.3.27
Evidence: biological system reconstruction evidence based on inference from background scientific knowledge used in manual assertion (ECO:0005547)
References: PMID 3881257